Activation of the AIM2 inflammasome in neural cells shapes neurodevelopment (Mouse)
GO-CAM causal activity model. Organism: Mus musculus.
Gene products: Aim2, Casp1, Gsdmd, Pycard

Activities:
1. double-stranded DNA binding, enabled by Aim2 [direct assay: PMID 32350463]
   occurs in: site of double-strand break (part of neural cell) [PMID 27846608]
   part of: DNA damage response (part of AIM2 inflammasome complex assembly (part of brain development)) [PMID 32350463]
   directly positively regulates (+) step 2 (Aim2 pattern recognition receptor activity)
2. pattern recognition receptor activity, enabled by Aim2 [direct assay: PMID 32350463]
   occurs in: site of double-strand break (part of neural cell) [PMID 27846608]
   part of: DNA damage response (part of AIM2 inflammasome complex assembly (part of brain development)) [PMID 32350463]
   directly positively regulates (+) step 3 (Aim2 signaling adaptor activity)
3. signaling adaptor activity, enabled by Aim2 [sequence similarity: PMID 26197926]
   input: Pycard [PMID 26197926]
   part of: DNA damage response (part of AIM2 inflammasome complex assembly) [PMID 32350463]
   directly positively regulates (+) step 4 (Aim2 cysteine-type endopeptidase activator activity)
4. cysteine-type endopeptidase activator activity, enabled by Aim2 [sequence similarity: PMID 19158679]
   input: Casp1 [PMID 19158679]
   part of: DNA damage response (part of AIM2 inflammasome complex assembly) [PMID 32350463]
   directly positively regulates (+) step 5 (Casp1 cysteine-type endopeptidase activity)
5. cysteine-type endopeptidase activity, enabled by Casp1 [direct assay: PMID 32109412]
   input: Casp1 [PMID 32109412]
   part of: protein maturation (part of AIM2 inflammasome complex assembly) [PMID 32109412]
   directly positively regulates (+) step 6 (Casp1 cysteine-type endopeptidase activity)
6. cysteine-type endopeptidase activity, enabled by Casp1 [direct assay: PMID 32109412]
   input: Gsdmd [PMID 32109412]
   part of: protein maturation (part of positive regulation of inflammatory response) [PMID 32109412]
   directly positively regulates (+) step 7 (Gsdmd phosphatidylinositol-4,5-bisphosphate binding)
7. phosphatidylinositol-4,5-bisphosphate binding, enabled by Gsdmd [direct assay: PMID 27383986]
   occurs in: plasma membrane [PMID 27383986]
   part of: positive regulation of inflammatory response (part of pyroptotic inflammatory response) [PMID 27383986]
   directly positively regulates (+) step 8 (Gsdmd wide pore channel activity)
8. wide pore channel activity, enabled by Gsdmd [direct assay: PMID 27383986]
   occurs in: plasma membrane [PMID 27383986]
   part of: positive regulation of inflammatory response (part of pyroptotic inflammatory response) [PMID 27383986]